L-tyrosine(out) + L-leucine(in) = L-tyrosine(in) + L-leucine(out)
Rhea reaction RHEA:86723

Left side:
- L-tyrosine [L-tyrosine zwitterion] (outside): CHEBI:58315; formula C9H11NO3, charge 0; SMILES [NH3+][C@@H](Cc1ccc(O)cc1)C(=O)[O-]
- L-leucine [L-leucine zwitterion] (inside): CHEBI:57427; formula C6H13NO2, charge 0; SMILES CC(C)C[C@H]([NH3+])C(=O)[O-]
Right side:
- L-tyrosine [L-tyrosine zwitterion] (inside): CHEBI:58315; formula C9H11NO3, charge 0; SMILES [NH3+][C@@H](Cc1ccc(O)cc1)C(=O)[O-]
- L-leucine [L-leucine zwitterion] (outside): CHEBI:57427; formula C6H13NO2, charge 0; SMILES CC(C)C[C@H]([NH3+])C(=O)[O-]
Reaction SMILES (left to right): [NH3+][C@@H](CC1=CC=C(O)C=C1)C(=O)[O-].CC(C)C[C@H]([NH3+])C(=O)[O-]>>[NH3+][C@@H](CC1=CC=C(O)C=C1)C(=O)[O-].CC(C)C[C@H]([NH3+])C(=O)[O-]
Status: approved, transport across a membrane, chemically balanced.

Enzymes curated in Swiss-Prot (4 proteins, 4 organisms):
- Homo sapiens (Human): SLC7A5, Large neutral amino acids transporter small subunit 1 (Q01650; experimental; PMID:12225859)
- Mus musculus (Mouse): Slc7a5, Large neutral amino acids transporter small subunit 1 (Q9Z127; by similarity)
- Oryctolagus cuniculus (Rabbit): SLC7A5, Large neutral amino acids transporter small subunit 1 (Q7YQK4; by similarity)
- Rattus norvegicus (Rat): Slc7a5, Large neutral amino acids transporter small subunit 1 (Q63016; by similarity)

Literature: PMID:12225859, PMID:36830670
